hsa-miR-548s
Homo sapiens, DIANA-TarBase

Experimentally supported targets (20):
- FTL (ferritin light chain)
- KMT2A (lysine methyltransferase 2A)
- B4GALT1 (beta-1,4-galactosyltransferase 1)
- SMAD4 (SMAD family member 4)
- ADIPOR2 (adiponectin receptor 2)
- NDST1 (N-deacetylase and N-sulfotransferase 1)
- BACH1 (BTB domain and CNC homolog 1)
- LGALS1 (galectin 1)
- PTK2B (protein tyrosine kinase 2 beta)
- NUP58 (nucleoporin 58)
- KIF5B (kinesin family member 5B)
- PAG1 (phosphoprotein membrane anchor with glycosphingolipid microdomains 1)
- RBM33 (RNA binding motif protein 33)
- WDR75 (WD repeat domain 75)
- LAPTM5 (lysosomal protein transmembrane 5)
- RTF1 (RTF1 homolog, Paf1/RNA polymerase II complex component)
- PCDHGA5 (protocadherin gamma subfamily A, 5)
- EDA2R (ectodysplasin A2 receptor)
- TFEB (transcription factor EB)
- SYDE2 (synapse defective Rho GTPase homolog 2)
